# SCNN1A
Organism: Homo sapiens

Complexes listed under this subunit:
- SCNN1A-SCNN1B-SCNN1G complex: SCNN1A, SCNN1B, SCNN1G [CORUM, ComplexPortal, PDB; PMID 24043776, 15821171, 16423824, 12136275, 7499195, 21775436, 14755292; PDB:6bqn, PDB:6wth]